pantetheine hydrolase
EC 3.5.1.92
Class: Hydrolases > Acting on carbon-nitrogen bonds, other than peptide bonds > In linear amides
Systematic name: (R)-pantetheine amidohydrolase
Also called: pantetheinase; vanin; vanin-1

[Reaction]
(R)-pantetheine + H2O = (R)-pantothenate + 2-aminoethanethiol

[Reactions in KEGG]
Pantetheine + H2O <=> Pantothenate + Cysteamine (R02973)

[Substrates]
(R)-pantetheine; H2O

[Products]
(R)-pantothenate; 2-aminoethanethiol

[Pathways]
Pantothenate and CoA biosynthesis (map00770)
Metabolic pathways (map01100)

[Comment]
The enzyme hydrolyses only one of the amide bonds of pantetheine. The substrate analogues phosphopantetheine and CoA are not substrates. The enzyme recycles pantothenate (vitamin B5) and produces 2-aminoethanethiol (cysteamine), a potent anti-oxidant [5].

[Orthologs]
pantetheine hydrolase (VNN, K08069): human VNN2, VNN1

[History]
EC 3.5.1.92 created 2006

[References]
Dupre S and Cavallini D. Purification and properties of pantetheinase from horse kidney. Methods Enzymol 62:262-7 (1979) PMID:440106
Dupre S et al. Continuous spectrophotometric assay of pantetheinase activity. Anal Biochem 142:175-81 (1984) PMID:6549111
Maras B et al. Is pantetheinase the actual identity of mouse and human vanin-1 proteins? FEBS Lett 461:149-52 (1999) PMID:10567687
Aurrand-Lions M et al. Vanin-1, a novel GPI-linked perivascular molecule involved in thymus homing. Immunity 5:391-405 (1996) PMID:8934567
Pitari G et al. Pantetheinase activity of membrane-bound Vanin-1: lack of free cysteamine in tissues of Vanin-1 deficient mice. FEBS Lett 483:149-54 (2000) PMID:11042271
Martin F et al. Vanin genes are clustered (human 6q22-24 and mouse 10A2B1) and encode isoforms of pantetheinase ectoenzymes. Immunogenetics 53:296-306 (2001) PMID:11491533
Pace HC and Brenner C. The nitrilase superfamily: classification, structure and function. Genome Biol 2:REVIEWS0001 (2001) PMID:11380987
